Reaction: H2O + O2 + RCH2NH2 <-> NH3 + Aldehyde + H2O2 (SABIO-RK)
Pathways: Nitrogen metabolism
KEGG Reaction: R01853